CMP-3-deoxy-D-manno-octulosonate biosynthesis in Rhodopseudomonas palustris (strain HaA2)

Class: Nucleotide-sugar biosynthesis

Sub-pathway: CMP-3-deoxy-D-manno-octulosonate from 3-deoxy-D-manno-octulosonate and CTP
Step 1 of 1: 3-deoxy-manno-octulosonate cytidylyltransferase, gene kdsB (RPB_1768), UniProt Q2IZ84, EC 2.7.7.38
  3-deoxy-alpha-D-manno-oct-2-ulosonate + CTP = CMP-3-deoxy-beta-D-manno-octulosonate + diphosphate [RHEA:23448]
  Location: Cytoplasm
  Function: Activates KDO (a required 8-carbon sugar) for incorporation into bacterial lipopolysaccharide in Gram-negative bacteria.
  Evidence for the pathway: by sequence model
